GALECTIN signalling
Organism: Mus musculus
Source: CellChatDB v2

Ligand -> receptor pairs (+ joins subunits):
- Lgals9 -> Ptprc (secreted signaling; PMID 30120235)
- Lgals9 -> Ighm (secreted signaling; PMID 30120235)
- Lgals9 -> Havcr2 (secreted signaling; PMID 27192565)
- Lgals9 -> Cd44 (secreted signaling; PMID 25065622)
- Lgals9 -> Bcr+Ptprc+Cd22 (secreted signaling; PMID 30120235)
- Lgals9 -> P4hb (secreted signaling; PMID 21670307)

Ligand-side genes: Lgals9 (Galectin-9)
Receptor genes: Bcr (Breakpoint cluster region protein); Cd22 (B-cell receptor CD22); Cd44 (CD44 antigen); Havcr2 (Hepatitis A virus cellular receptor 2 homolog); Ighm (Immunoglobulin heavy constant mu); P4hb (Protein disulfide-isomerase); Ptprc (Receptor-type tyrosine-protein phosphatase C)